D-tagatose 6-phosphate degradation in Streptococcus pneumoniae (strain ATCC 700669 / Spain 23F-1)

Class: Carbohydrate metabolism

Sub-pathway: D-glyceraldehyde 3-phosphate and glycerone phosphate from D-tagatose 6-phosphate
Step 1 of 2: Tagatose-6-phosphate kinase, gene lacC (SPN23F10900), UniProt B8ZQ64, EC 2.7.1.144
  D-tagatofuranose 6-phosphate + ATP = D-tagatofuranose 1,6-bisphosphate + ADP + H(+) [RHEA:12420]
  Evidence for the pathway: by sequence model
